Organism: Drosophila erecta (Fruit fly)

Member: F-box/SPRY domain-containing protein 1, gene Fsn, UniProt B3NRP1
  Location: Synapse
  Function: Required in the presynaptic motoneuron to down-regulate the levels of wnd and restrain synaptic terminal growth at the neuromuscular junction (NMJ).
  Evidence for the pathway: by similarity
Member: Ubiquitin-conjugating enzyme E2 S, gene GG18165, UniProt B3NWW9, EC 2.3.2.23
  S-ubiquitinyl-[E1 ubiquitin-activating enzyme]-L-cysteine + [E2 ubiquitin-conjugating enzyme]-L-cysteine = [E1 ubiquitin-activating enzyme]-L-cysteine + S-ubiquitinyl-[E2 ubiquitin-conjugating enzyme]-L-cysteine.
  Evidence for the pathway: by sequence model
Member: Kelch-like protein diablo, gene dbo, UniProt B3NDN0
  Function: Probable substrate-specific adapter of an E3 ubiquitin-protein ligase complex which mediates the ubiquitination and subsequent proteasomal degradation of target proteins. May have a role in synapse differentiation and growth (By similarity).
  Evidence for the pathway: by similarity
Member: Protein cereblon, gene ohgt, UniProt B3P4M4
  Location: Nucleus
  Function: Substrate recognition component of a DCX (DDB1-CUL4-X-box) E3 protein ligase complex that mediates the ubiquitination and subsequent proteasomal degradation of target proteins. Has an essential role in mediating growth by negatively regulating insulin signaling. It also has a role in maintaining presynaptic function in the neuromuscular junction synapses of third-instar larvae.
  Evidence for the pathway: by similarity
Member: E3 ubiquitin-protein ligase sina, gene sina, UniProt P61093, EC 2.3.2.27
  S-ubiquitinyl-[E2 ubiquitin-conjugating enzyme]-L-cysteine + [acceptor protein]-L-lysine = [E2 ubiquitin-conjugating enzyme]-L-cysteine + N(6)-ubiquitinyl-[acceptor protein]-L-lysine.
  Location: Cytoplasm. Nucleus

Pathway: protein ubiquitination (protein modification) in Drosophila erecta (Fruit fly).
